Myofibroblasts were treated with curcumin
Curcumin Inhibits Joint Contracture through PTEN Demethylation and Targeting PI3K/Akt/mTOR Pathway in Myofibroblasts from Human Joint Capsule. Ze Zhuang, et al. Evid Based Complement Alternat Med. 2019;2019:4301238. PMC6712967, F6

Myofibroblasts were treated with curcumin. Curcumin restored PTEN expression, downregulated α-SMA expression, and suppressed the proliferation and migration of myofibroblasts by demethylation and inhibition of PI3K/Akt/mTOR signaling.
